imidazole glycerol-phosphate synthase
EC 4.3.2.10
Class: Lyases > Carbon-nitrogen lyases > Amidine-lyases
Systematic name: 5-[(5-phospho-1-deoxy-D-ribulos-1-ylamino)methylideneamino]-1-(5-phospho-beta-D-ribosyl)imidazole-4-carboxamide D-erythro-1-(imidazol-4-yl)glycerol 3-phosphate-lyase (L-glutamine-hydrolysing; 5-amino-1-(5-phospho-beta-D-ribosyl)imidazole-4-carboxamide-forming)
Also called: IGP synthase; hisFH (gene names); HIS7 (gene name)

## Reaction
  5-[(5-phospho-1-deoxy-D-ribulos-1-ylamino)methylideneamino]-1-(5-phospho-beta-D-ribosyl)imidazole-4-carboxamide + L-glutamine = 5-amino-1-(5-phospho-beta-D-ribosyl)imidazole-4-carboxamide + D-erythro-1-(imidazol-4-yl)glycerol 3-phosphate + L-glutamate (overall reaction)
  (1a) L-glutamine + H2O = L-glutamate + NH3
  (1b) 5-[(5-phospho-1-deoxy-D-ribulos-1-ylamino)methylideneamino]-1-(5-phospho-beta-D-ribosyl)imidazole-4-carboxamide + NH3 = 5-amino-1-(5-phospho-beta-D-ribosyl)imidazole-4-carboxamide + D-erythro-1-(imidazol-4-yl)glycerol 3-phosphate + H2O

## Reactions in KEGG
  L-Glutamine + H2O <=> L-Glutamate + Ammonia (R00256)
  N-(5'-Phospho-D-1'-ribulosylformimino)-5-amino-1-(5''-phospho-D-ribosyl)-4-imidazolecarboxamide + L-Glutamine <=> D-erythro-1-(Imidazol-4-yl)glycerol 3-phosphate + 1-(5'-Phosphoribosyl)-5-amino-4-imidazolecarboxamide + L-Glutamate (R04558)
  N-(5'-Phospho-D-1'-ribulosylformimino)-5-amino-1-(5''-phospho-D-ribosyl)-4-imidazolecarboxamide + Ammonia <=> 1-(5'-Phosphoribosyl)-5-amino-4-imidazolecarboxamide + D-erythro-1-(Imidazol-4-yl)glycerol 3-phosphate + H2O (R12152)

## Substrates
  5-[(5-phospho-1-deoxy-D-ribulos-1-ylamino)methylideneamino]-1-(5-phospho-beta-D-ribosyl)imidazole-4-carboxamide; L-glutamine; H2O; NH3

## Products
  5-amino-1-(5-phospho-beta-D-ribosyl)imidazole-4-carboxamide; D-erythro-1-(imidazol-4-yl)glycerol 3-phosphate; L-glutamate; NH3; H2O

## Pathways
  Histidine metabolism (map00340)
  Metabolic pathways (map01100)
  Biosynthesis of secondary metabolites (map01110)

## Comment
  The enzyme is involved in histidine biosynthesis, as well as purine nucleotide biosynthesis. The enzymes from archaea and bacteria are heterodimeric. A glutaminase component (cf. EC 3.5.1.2, glutaminase) produces an ammonia molecule that is transferred by a 25 A tunnel to a cyclase component, which adds it to the imidazole ring, leading to lysis of the molecule and cyclization of one of the products. The glutminase subunit is only active within the dimeric complex. In fungi and plants the two subunits are combined into a single polypeptide.

## Orthologs
  imidazole glycerol-phosphate synthase subunit HisF (hisF, K02500): E. coli hisF
  imidazole glycerol-phosphate synthase subunit HisH (hisH, K02501): E. coli hisH
  imidazole glycerol-phosphate synthase (HIS7, K01663): budding yeast HIS7; Arabidopsis AT-HF

## History
  EC 4.3.2.10 created 2018

## References
  Klem TJ and Davisson VJ. Imidazole glycerol phosphate synthase: the glutamine amidotransferase in histidine biosynthesis. Biochemistry 32:5177-86 (1993) PMID:8494895
  Fujimori K and Ohta D. An Arabidopsis cDNA encoding a bifunctional glutamine amidotransferase/cyclase suppresses the histidine auxotrophy of a Saccharomyces cerevisiae his7 mutant. FEBS Lett 428:229-34 (1998) PMID:9654139
  Beismann-Driemeyer S and Sterner R. Imidazole glycerol phosphate synthase from Thermotoga maritima. Quaternary structure, steady-state kinetics, and reaction mechanism of the bienzyme complex. J Biol Chem 276:20387-96 (2001) PMID:11264293
  Douangamath A et al. Structural evidence for ammonia tunneling across the (beta alpha)(8) barrel of the imidazole glycerol phosphate synthase bienzyme complex. Structure 10:185-93 (2002) PMID:11839304
  Chaudhuri BN et al. Toward understanding the mechanism of the complex cyclization reaction catalyzed by imidazole glycerolphosphate synthase: crystal structures of a ternary complex  and the free enzyme. Biochemistry 42:7003-12 (2003) PMID:12795595
